Pathway: tRNA-queuosine biosynthesis
Organism: Desulfotalea psychrophila (strain LSv54 / DSM 12343)

Class: tRNA modification

Member: S-adenosylmethionine:tRNA ribosyltransferase-isomerase, gene queA (DP2843), UniProt Q6AJA8, EC 2.4.99.17
  7-aminomethyl-7-carbaguanosine(34) in tRNA + S-adenosyl-L-methionine = epoxyqueuosine(34) in tRNA + adenine + L-methionine + 2 H(+) [RHEA:32155]
  Location: Cytoplasm
  Function: Transfers and isomerizes the ribose moiety from AdoMet to the 7-aminomethyl group of 7-deazaguanine (preQ1-tRNA) to give epoxyqueuosine (oQ-tRNA).
  Evidence for the pathway: by sequence model
Member: NADPH-dependent 7-cyano-7-deazaguanine reductase, gene queF (DP0168), UniProt Q6ARX8, EC 1.7.1.13
  7-aminomethyl-7-carbaguanine + 2 NADP(+) = 7-cyano-7-carbaguanine + 2 NADPH + 3 H(+) [RHEA:13409]
  Location: Cytoplasm
  Function: Catalyzes the NADPH-dependent reduction of 7-cyano-7-deazaguanine (preQ0) to 7-aminomethyl-7-deazaguanine (preQ1).
  Evidence for the pathway: by sequence model
